Pamidronate
organism not stated, Comparative Toxicogenomics Database, MeSH D000077268

Effects on cell and tissue processes:
- Pamidronate results in decreased apoptotic process, in Osteoblasts, Cells, Cultured (PMID 11683535)
- Pamidronate results in decreased apoptotic process, in Tumor Cells, Cultured (PMID 11683535)
- Pamidronate results in decreased apoptotic process, in Osteoclasts, Cells, Cultured (PMID 11683535)
